A biochemical reaction

## Equation
(S)-Limonene + H2O + Acceptor <=> (-)-Perillyl alcohol + Reduced acceptor

## Compounds
  H2O (C00001, H2O)
  Acceptor (C00028)
  Reduced acceptor (C00030)
  (S)-Limonene (C00521, C10H16)
  (-)-Perillyl alcohol (C02452, C10H16O)

## Substrate-product pairs
  (S)-Limonene / (-)-Perillyl alcohol (RC00724)

The reaction described above: limonene:acceptor oxidoreductase (7-hydroxylating)
KEGG reaction R12591

## Enzymes
  limonene dehydrogenase (EC 1.17.99.8)

## Cross-references
  RHEA: 62567
